PPP2R2C (Homo sapiens): relations recorded in Comparative Toxicogenomics Database
Pathway Commons computed the links between genes from records about chemicals. Many just mean that two genes share a chemical or a treatment in the cited papers.

PPP2R2C has its expression controlled by NOG [PMID 27188386]; TGFB1 [PMID 30165855].
PPP2R2C is affected by 17beta-estradiol [PMID 16474171, 20826375, 25210133, 30165855, 31614463]; 2-methylcholine [PMID 21179406]; 4,4'-sulfonyldiphenol [PMID 31601247]; Aflatoxin B2 alpha [PMID 30157460]; CGP 52608 [PMID 28238834]; Copper [PMID 30911355]; N(alpha)-methyl-L-tryptophan [PMID 31054353]; Nor-9-carboxy-delta9-THC [PMID 30521419]; Silver [PMID 26014281]; aflatoxin B1 [PMID 27153756, 30157460]; aristolochic acid A [PMID 33212167]; arsenite(3-) [PMID 32076005]; benzo[a]pyrene [PMID 27901495, 30157460]; benzo[e]pyrene [PMID 30157460]; birabresib [PMID 35486664]; bisphenol A [PMID 16474171, 20826375, 31601247]; bisphenol F [PMID 31601247]; carbamazepine [PMID 24752500]; chelator [PMID 30911355]; cocaine [PMID 15009677]; diclofenac [PMID 24752500]; dicrotophos [PMID 28302478]; dorsomorphin [PMID 27188386]; entinostat [PMID 26272509, 27188386]; fulvestrant [PMID 31601247].
PPP2R2C is affected by genistein [PMID 16474171]; lead(0) [PMID 28903495]; levonorgestrel [PMID 19074003]; methapyrilene [PMID 30157460]; methylmercury chloride [PMID 28001369]; nickel atom [PMID 25583101]; niclosamide [PMID 22576131]; paracetamol [PMID 26690555]; polychlorobiphenyl [PMID 16474171]; sodium arsenite [PMID 28595984, 34032870]; testosterone undecanoate [PMID 19074003]; trichostatin A [PMID 24935251]; troglitazone [PMID 28934090]; urethane [PMID 28818685]; valproic acid [PMID 23179753, 24383497, 24935251, 25192806, 25979313, 26272509 and 3 more]; vorinostat [PMID 27188386].
PPP2R2C is in a complex with RORA.